MNXR204765: reaction in the MetaNetX namespace

Reaction: 3,7,10,13-hexadecatetraenoylcoa + NADP(+) = 2,4,7,10,13-hexadecapentaenoylcoa + H(+) + NADPH
Mass and charge balanced.

The same reaction in each source database:
- VMH FAOXC165C164m: h + Nicotinamide adenine dinucleotide phosphate - reduced + 2,4,7,10,13-hexadecapentaenoylcoa => Nicotinamide adenine dinucleotide phosphate + 3,7,10,13-hexadecatetraenoylcoa
- VMH FAOXC165C164x: h + Nicotinamide adenine dinucleotide phosphate - reduced + 2,4,7,10,13-hexadecapentaenoylcoa => Nicotinamide adenine dinucleotide phosphate + 3,7,10,13-hexadecatetraenoylcoa
